Disease: Ehlers-Danlos syndrome arthrochalasia type
KEGG disease H02243
Category: Congenital malformation

Ehlers-Danlos syndrome arthrochalasia type (EDSARTH) is a rare autosomal dominant disorder that is characterized by severe generalized joint hypermobility, with recurrent joint subluxations and luxations. Congenital bilateral hip dislocation at birth and muscular hypotonia are common.

[Genes]
* (EDSARTH1) COL1A1 (collagen type I alpha 1 chain)
* (EDSARTH2) COL1A2 (collagen type I alpha 2 chain)

[Pathways]
* Cytoskeleton in muscle cells (hsa04820)
* Integrin signaling (hsa04518)
* Focal adhesion (hsa04510)
* ECM-receptor interaction (hsa04512)
* Relaxin signaling pathway (hsa04926)
* Platelet activation (hsa04611)

[Networks]
* Cytoskeleton in muscle cells (nt06539)
* Integrin signaling (nt06548)

[Parent group]
* Ehlers-Danlos syndrome

[Subgroups]
* Ehlers-Danlos syndrome VIIA
* Ehlers-Danlos syndrome VIIB

[Classification]
* Human diseases in ICD-11 classification > 20 Developmental anomalies > Multiple developmental anomalies or syndromes > LD28  Syndromes with connective tissue involvement as a major feature
* Pathway-based classification of diseases > Cellular processes > nt06548  Integrin signaling
* Pathway-based classification of diseases > Cellular processes > nt06539  Cytoskeleton in muscle cells

[Cross-references]
* ICD-11: LD28.1Y
* MeSH: C562625
* OMIM: 130060 617821

[References]
* Giunta C et al. The arthrochalasia type of Ehlers-Danlos syndrome (EDS VIIA and VIIB): the diagnostic value of collagen fibril ultrastructure. Am J Med Genet A 146A:1341-6 (2008) doi:10.1002/ajmg.a.32213
* Weil D et al. A base substitution in the exon of a collagen gene causes alternative splicing and generates a structurally abnormal polypeptide in a patient with Ehlers-Danlos syndrome type VII. EMBO J 8:1705-10 (1989) PMID:2767050 [COL1A1]
* Eyre DR et al. A heterozygous collagen defect in a variant of the Ehlers-Danlos syndrome type VII. Evidence for a deleted amino-telopeptide domain in the pro-alpha 2(I) chain. J Biol Chem 260:11322-9 (1985) PMID:2993307 [COL1A2]
